Undecaprenyl-diphospho-N-glycolylmuramoyl-L-alanyl-D-glutamyl-meso-2,6-diaminopimeloyl-D-alanyl-D-alanine (cpd16054) in ModelSEED biochemistry

formula C87H139N7O24P2, charge -4, mass 1727.0

BiGG ugggmda

Formed in:
- Undecaprenylphosphate + UDP-N-glycolylmuramoyl-L-alanyl-D-glutamyl-meso-2,6-diaminopimeloyl-D-alanyl-D-alanine <=> UMP + Undecaprenyl-diphospho-N-glycolylmuramoyl-L-alanyl-D-glutamyl-meso-2,6-diaminopimeloyl-D-alanyl-D-alanine (rxn10778)
Consumed in:
- UDP-N-acetylglucosamine + Undecaprenyl-diphospho-N-glycolylmuramoyl-L-alanyl-D-glutamyl-meso-2,6-diaminopimeloyl-D-alanyl-D-alanine <=> UDP + H+ + Undecaprenyl-diphospho-N-glycolylmuramoyl-(N-acetylglucosamine)-L-ala-D-glu-meso-2,6-diaminopimeloyl-D-ala-D-ala (rxn10776)